Niacin
Caenorhabditis elegans, Comparative Toxicogenomics Database, MeSH D009525

Interactions in context:
- Niacin inhibits the reaction [GAS-1 gene mutant form results in decreased abundance of NAD] (PMID 25744875)

Effects on cell and tissue processes:
- Niacin inhibits the reaction [GAS-1 gene mutant form affects branched-chain amino acid metabolic process] (PMID 25744875)
- Niacin inhibits the reaction [GAS-1 gene mutant form affects L-serine metabolic process] (PMID 25744875)
- Niacin inhibits the reaction [GAS-1 gene mutant form affects NADH metabolic process] (PMID 25744875)
- Niacin inhibits the reaction [GAS-1 gene mutant form affects tyrosine metabolic process] (PMID 25744875)
